PKD1L3 (polycystic kidney disease 1-like 3)
Signalling relations curated in SPIKE. Organism: Homo sapiens.

Interacts with: VHL (IP) [PMID 17353931]